MNXR170084: 7-hydroxymethyl chlorophyll a reductase

Reaction: 2 oxidized [2Fe-2S]-[ferredoxin] (MNXM1089881) + chlorophyll a (MNXM1108240) + H2O (WATER) = 2 reduced [2Fe-2S]-[ferredoxin] (MNXM1089882) + 7(1)-hydroxychlorophyll a (MNXM1107680)
Not balanced or not checked.
Compounds:
- oxidized [2Fe-2S]-[ferredoxin] (MNXM1089881; rheaG:10000)
- chlorophyll a (MNXM1108240; chebi:58416), C55H71MgN4O5, charge -1, SMILES C=CC1=C2C=C3C(C)=C(CC)C4=[N+]3[Mg-2]35N2C(=C1C)C=C1[C@@H](C)[C@H](CCC(=O)OC/C=C(\C)CCC[C@H](C)CCC[C@H](C)CCCC(C)C)C(=[N+]13)C1=C2C(=C(C)C(=C4)N25)C(=O)[C-]1C(=O)OC
- H2O (WATER; mnx:WATER), H2O, charge 0, SMILES [H]O[H]
- reduced [2Fe-2S]-[ferredoxin] (MNXM1089882; rheaG:10001)
- 7(1)-hydroxychlorophyll a (MNXM1107680; chebi:83377), C55H71MgN4O6, charge -1, SMILES C=CC1=C(C)C2=CC3=[N+]4C(=C5C6=C(C(=O)[C-]5C(=O)OC)C(C)=C5C=C7C(CC)=C(CO)C8=[N+]7[Mg-2]4(N2C1=C8)N56)[C@@H](CCC(=O)OC/C=C(\C)CCC[C@H](C)CCC[C@H](C)CCCC(C)C)[C@@H]3C
EC numbers: 1.17.7.2 (7-hydroxymethyl chlorophyll a reductase)

The same reaction in each source database:
- Rhea 53544: chlorophyll a + 2 oxidized [2Fe-2S]-[ferredoxin] + H2O = 7(1)-hydroxychlorophyll a + 2 reduced [2Fe-2S]-[ferredoxin] + 2 H(+)
